BABAM2 (Homo sapiens): relations recorded in Comparative Toxicogenomics Database
Gene-to-gene relations here were derived automatically, often by joining two papers through a shared chemical. They need not mean that one gene acts on the other.

BABAM2 has its expression controlled by CYP3A4 [PMID 33884520].
BABAM2 is affected by 1-fluoro-2,4-dinitrobenzene [PMID 23999411]; 17beta-estradiol [PMID 21826169]; 4-(ethoxymethylene)-2-phenyloxazol-5-one [PMID 23999411]; Aflatoxin B2 alpha [PMID 30157460]; Arsenic [PMID 18414638]; CGP 52608 [PMID 28238834]; O-methyleugenol [PMID 32234424]; Vitamin E [PMID 19244175]; aflatoxin B1 [PMID 19770486, 22100608, 27153756, 30157460]; aristolochic acid A [PMID 33212167]; benzo[a]pyrene [PMID 19770486, 20064835, 20106945, 21632981, 21715664, 22316170 and 3 more]; benzo[a]pyrene diol epoxide I [PMID 26238291]; biochanin A [PMID 12111696]; bisphenol A [PMID 21826169]; cadmium atom [PMID 21120746]; cisplatin [PMID 27594783]; copper(II) sulfate [PMID 19549813]; crocidolite asbestos [PMID 18687144]; dicrotophos [PMID 28302478]; formaldehyde [PMID 23649840]; glycidyl methacrylate [PMID 36641056]; hydrogen peroxide [PMID 18951874]; ivermectin [PMID 32959892]; paracetamol [PMID 21420995, 29067470]; silver molecular entity [PMID 30096344].
BABAM2 is affected by sunitinib [PMID 31533062]; theophylline [PMID 18951874]; urethane [PMID 28818685]; valproic acid [PMID 15901671, 17963808, 23179753, 25979313, 27188386].
BABAM2 is in a complex with RORA.